Transcription factor: Six4 (sine oculis-related homeobox 4)
Species: Mus musculus
Database: TRRUST v2
Content: regulatory links found by sentence-based text mining and checked by hand

Targets, direction not stated (1):
- Myf5 (myogenic factor 5): PMID 17592144
